Organism: Saccharomyces cerevisiae S288C
EC: 3.1.4.1, 3.6.1.9
Location: Membrane; Single-pass type II membrane protein (Potential)
General function: Involved in catalytic activity
Specific function: Mediates extracellular nucleotide derived phosphate hydrolysis along with NPP2 and PHO5

Metabolites
Uridine 5'-monophosphate; Guanosine monophosphate; Glucose 1-phosphate; D-Mannose 1-phosphate; UDP-D-glucose; water

Gene Ontology
Function: catalytic activity
Process: metabolic process

References
PMID 1574125, PMID 1574926, PMID 14562106, PMID 16278456, PMID 18407956, PMID 19756047

Protein: Ectonucleotide pyrophosphatase/phosphodiesterase 1 (NPP1, YCR026C, UniProt P25353); also called E-NPP 1, Alkaline phosphodiesterase 1, Nucleotide pyrophosphatase, NPPase